Pathway: thiamine diphosphate biosynthesis
Organism: Acinetobacter baumannii (strain ATCC 17978 / DSM 105126 / CIP 53.77 / LMG 1025 / NCDC KC755 / 5377)

Class: Cofactor biosynthesis

Member: Phosphomethylpyrimidine synthase, gene thiC (A1S_0251), UniProt A3M1D2, EC 4.1.99.17
  5-amino-1-(5-phospho-beta-D-ribosyl)imidazole + S-adenosyl-L-methionine = 4-amino-2-methyl-5-(phosphooxymethyl)pyrimidine + CO + 5'-deoxyadenosine + formate + L-methionine + 3 H(+) [RHEA:24840]
  Cofactors: [4Fe-4S] cluster
  Evidence for the pathway: by sequence model
Member: Thiazole synthase, gene thiG (A1S_2265), UniProt A3M6Z4, EC 2.8.1.10
  [ThiS sulfur-carrier protein]-C-terminal-Gly-aminoethanethioate + 2-iminoacetate + 1-deoxy-D-xylulose 5-phosphate = [ThiS sulfur-carrier protein]-C-terminal Gly-Gly + 2-[(2R,5Z)-2-carboxy-4-methylthiazol-5(2H)-ylidene]ethyl phosphate + 2 H2O + H(+) [RHEA:26297]
  Location: Cytoplasm
  Evidence for the pathway: by sequence model

Sub-pathway: 4-methyl-5-(2-phosphoethyl)-thiazole from 5-(2-hydroxyethyl)-4-methylthiazole
Step 1 of 1: Hydroxyethylthiazole kinase, gene thiM (A1S_2095), UniProt A3M6H8, EC 2.7.1.50
  5-(2-hydroxyethyl)-4-methylthiazole + ATP = 4-methyl-5-(2-phosphooxyethyl)-thiazole + ADP + H(+) [RHEA:24212]
  Cofactors: Mg(2+)
  Evidence for the pathway: by sequence model
